ciliogenesis-associated TTC17-interacting protein
KEGG ortholog K25788
Symbol: CATIP

Diseases:
- Spermatogenic failure (H01282)

Functional classification:
- KEGG Orthology (KO) > Brite Hierarchies > Protein families: signaling and cellular processes > Cilium and associated proteins
- Cilium and associated proteins > Other cilia and associated proteins > Other cilium assembly proteins

Genes in model organisms:
- Homo sapiens (human): CATIP
- Mus musculus (house mouse): Catip
- Drosophila melanogaster (fruit fly): CG13243
- Rattus norvegicus (rat): Catip
- Danio rerio (zebrafish): catip

References:
- Bontems F et al. C2orf62 and TTC17 are involved in actin organization and ciliogenesis in zebrafish and human. PLoS One 9:e86476 (2014) doi:10.1371/journal.pone.0086476
